Regulator: KPNA2 (karyopherin subunit alpha 2)
Species: Homo sapiens
Database: CollecTRI2
Regulator class: candidate transcription cofactor
Content: signed links from curated resources and from text mining of abstracts (ExTRI2); counts in brackets are statements of an increase or a decrease

Activated targets (7):
- GZMB (granzyme B): ExTRI2; PMID 27107455
- IL1B (interleukin 1 beta): ExTRI2; PMID 27107455
- IL23A (interleukin 23 subunit alpha): ExTRI2; PMID 27107455
- IL6 (interleukin 6): ExTRI2; PMID 27107455
- NPM1 (nucleophosmin 1): ExTRI2; PMID 34469024
- STMN1 (stathmin 1): ExTRI2; PMID 31783876
- TNF (tumor necrosis factor): ExTRI2; PMID 27107455

Targets with no sign in the literature, given a positive sign by the database's default rules (1):
- KPNB1 (karyopherin subunit beta 1): ExTRI2; PMID 26879143
